adenosine nucleotides degradation II

Organisms with evidence: Aspergillus terricola, Escherichia coli K-12 substr. MG1655, Homo sapiens, Penicillium palitans, Rattus norvegicus
Source: MetaCyc

Identifier: SALVADEHYPOX-PWY
Synonyms: purine ribonucleotide/ribonucleoside metabolism
Pathway class: Adenosine Nucleotide Degradation
Part of: purine nucleotides degradation II (aerobic)
Expected taxonomic range: Archaea; Eukaryota; Bacteria
Key reactions: adenosine deaminase
References: PMID 15812856, 7551735, 10986234

Summary:
General Background

The distinction between nucleoside degradation and salvage is not always straight forward. A general rule is that degradation pathways start with the nucleotide forms and convert them to simpler forms, eventually leading to complete mineralization, while salvage pathways start with either the nucleoside or the free base form, and convert those to the nucleotide forms.

Nucleotide recycling is achieved by a combination of both types - a nucleotide is partially degraded via a degradation pathway, but the products are shuttled into a salvage pathway rather then towrds complete mineralization.

About This Pathway

This pathway shares several steps with the pathway adenine and adenosine salvage III. However, the salvage pathway starts with the free base adenine (which is often transported into the organism) and ends with the nucleotide IMP, leading to biosynthesis of nucleotides, while this degradation pathway starts with the nucleotide form (AMP) and ends with urate, which in most organisms is degraded further, providing the organism with carbon, nitrogen and energy.

A key enzyme in this pathway is adenosine deaminase, which converts adenosine to inosine. This has been shown to be the main form of adenosine degradation by the fungi Aspergillus terricola [PMID 7551735] and Penicillium palitans [PMID 15812856].

Xanthine degradation to allantoin has been observed in Escherichia coli, but this degradation does not progress past allantoin or allantoate and this catabolism does not suffice as a source of nitrogen under aerobic growth conditions [PMID 10986234].

Steps:
1. AMP + H2O => adenosine + phosphate (EC 3.1.3.5; AMP-DEPHOSPHORYLATION-RXN)
   enzyme: 5'-AMP nucleotidase, gene not recorded (protein 5'-nucleotidase); activated by Mg2+, Cu2+; inhibited by phosphate, cyclic-AMP (competitive), cyclic-GMP (competitive), adenosine (noncompetitive)
   enzyme: AMP 5'-nucleotidase [Homo sapiens], encoded by NT5C1A (Q9BXI3); cofactors: Mg2+; activated by ADP (allosteric), GTP (allosteric)
   enzyme: AMP phosphohydrolase [Homo sapiens], encoded by NT5E (P21589)
   enzyme: AMP phosphatase [Escherichia coli], encoded by phoA (b0383); located in periplasm (sensu Gram-negative Bacteria)
2. adenosine + H2O + H+ => inosine + ammonium (EC 3.5.4.4; ADENODEAMIN-RXN)
   enzyme: adenosine deaminase [Escherichia coli], encoded by add (b1623); inhibited by p-chloromercuribenzoate, coformycin; located in cytosol
   enzyme: adenosine deaminase, gene not recorded
   enzyme: adenosine deaminase [Homo sapiens], encoded by ADA (P00813); inhibited by EHNA, 2'-deoxycoformycin
3. inosine + phosphate <=> hypoxanthine + α-D-ribose-1-phosphate (EC 2.4.2.1; INOPHOSPHOR-RXN)
   enzyme: inosine phosphorylase [Escherichia coli], encoded by ppnP (b0391), xapA (b2407); located in cytosol
   enzyme: inosine phosphorylase [Escherichia coli], encoded by deoD (b4384); inhibited by formycin B (competitive), N(6)-methylformycin A (competitive), formycin A (competitive); located in cytosol
   enzyme: inosine phosphorylase [Homo sapiens], encoded by PNP (P00491)
4. hypoxanthine + NAD+ + H2O => xanthine + NADH + H+ (EC 1.17.1.4; RXN-7682)
   enzyme: hypoxanthine dehydrogenase [Homo sapiens], encoded by XDH (P47989), XDH
   enzyme: hypoxanthine hydroxylase, gene not recorded (protein purine hydroxylase α subunit + purine hydroxylase β subunit + purine hydroxylase γ subunit + purine hydroxylase δ subunit); cofactors: a [2Fe-2S] iron-sulfur cluster, FAD, MoO2-molybdopterin cofactor
   enzyme: hypoxanthine hydroxylase [Escherichia coli], encoded by xdhA (b2866) + xdhB (b2867) + xdhC (b2868)
   enzyme: hypoxanthine dehydrogenase [Arabidopsis thaliana], encoded by XDH1 (At4g34890); inhibited by allopurinol, potassium cyanide, p-hydroxymercuribenzoate
   enzyme: hypoxanthine dehydrogenase [Rattus norvegicus], encoded by Xdh (P22985); cofactors: a [2Fe-2S] iron-sulfur cluster, MoO2-molybdopterin cofactor, FAD
5. xanthine + NAD+ + H2O <=> urate + NADH + H+ (EC 1.17.1.4; RXN0-901)
   enzyme: xanthine dehydrogenase [Arabidopsis thaliana], encoded by XDH1 (At4g34890); inhibited by potassium cyanide, allopurinol, p-hydroxymercuribenzoate
   enzyme: xanthine dehydrogenase [Homo sapiens], encoded by XDH (P47989), XDH
   enzyme: xanthine:NAD+ oxidoreductase, gene not recorded (protein xanthine dehydrogenase subunit); cofactors: Se0, FAD, MoO2-molybdopterin cofactor, Fe3+
   enzyme: xanthine dehydrogenase [Rattus norvegicus], encoded by Xdh (P22985); cofactors: a [2Fe-2S] iron-sulfur cluster, MoO2-molybdopterin cofactor, FAD
   enzyme: xanthine dehydrogenase, gene not recorded; cofactors: FMN, Mo2+
   enzyme: xanthine dehydrogenase [Mus musculus], encoded by Xdh (Q00519)
   enzyme: xanthine dehydrogenase, gene not recorded (protein xanthine dehydrogenase α subunit + xanthine dehydrogenase β subunit + xanthine dehydrogenase γ subunit); cofactors: Se0, FAD, an iron-sulfur cluster, MoO2-molybdopterin cofactor; inhibited by hydrogen cyanide
   enzyme: xanthine dehydrogenase, gene not recorded
   enzyme: xanthine:NAD+ oxidoreductase [Escherichia coli], encoded by xdhA (b2866) + xdhB (b2867) + xdhC (b2868); cofactors: cytidylyl molybdenum cofactor

Genes (15): NT5C1A, NT5E, phoA, add, ADA, ppnP, deoD, PNP, xapA, XDH, xdhA, xdhB, xdhC, XDH1, Xdh
